Nphp4 (MGI:MGI:2384210)
GO-CAM causal activity model. Organism: Mus musculus.

Annotated activities:
- Nphp4 acts causally upstream of or within photoreceptor cell maintenance (occurs in retina) [mutant phenotype: PMID 21078623]
- Nphp4 acts causally upstream of or within retina development in camera-type eye (results in development of retina) [mutant phenotype: PMID 21052544]
- Nphp4 acts causally upstream of or within flagellated sperm motility (occurs in sperm) [mutant phenotype: PMID 21078623]
- Nphp4 acts causally upstream of or within photoreceptor cell outer segment organization (occurs in retina) [mutant phenotype: PMID 21078623]
- Nphp4 has protein binding; input Rpgr [physical interaction: PMID 20664800]
Other statements:
- Nphp4 (located in ciliary base (part of kidney epithelial cell)) [direct assay: PMID 20169535]
- Nphp4 (located in ciliary transition zone (part of kidney epithelial cell)) [direct assay: PMID 20169535]
- Nphp4 (located in photoreceptor connecting cilium (part of retina)) [direct assay: PMID 21078623]
- Nphp4 (located in ribbon synapse (part of retina)) [direct assay: PMID 21078623]